not classified: reactions of human microbiome metabolites

Source: MiMeDB, the Microbial Metabolites Database

Reactions (main precursor => main product)
Nitrite => Ferricytochrome c; enzyme: Cytochrome c-552; found in 1 microbe, among them Escherichia coli; source PathBank
L-Glutamine => L-Glutamic acid; enzyme: Glutaminase 2; found in 1 microbe, among them Escherichia coli; source PathBank
D-Glutamine => D-Glutamic acid; enzyme: Glutaminase 2; found in 1 microbe, among them Escherichia coli; source PathBank
NADPH => 5,10-Methylene-THF; enzyme: Bifunctional protein FolD; found in 1 microbe, among them Escherichia coli; source PathBank
Pyruvic acid => Carbon dioxide; source PathBank
Oxalacetic acid => Citric acid; source PathBank
Malic acid => Oxalacetic acid; source PathBank
L-Glutamic acid => N-Acetyl-L-glutamic acid; enzyme: CREB3L2-PPARgamma; found in 1 microbe, among them Escherichia coli; source PathBank
L-Proline => 1-Pyrroline-5-carboxylic acid; enzyme: Bifunctional protein PutA; found in 1 microbe, among them Escherichia coli; source PathBank
L-Glutamic-gamma-semialdehyde => L-Glutamic acid; enzyme: Bifunctional protein PutA; found in 1 microbe; source PathBank
Prephenate => 4-Hydroxyphenylpyruvic acid; enzyme: T-protein; found in 1 microbe, among them Escherichia coli; source PathBank
Malic acid => Pyruvic acid; enzyme: NADP-dependent malic enzyme; found in 1 microbe, among them Escherichia coli; source PathBank
Malic acid => Pyruvic acid; enzyme: NAD-dependent malic enzyme; found in 1 microbe, among them Escherichia coli; source PathBank
Pantothenic acid => D-4'-Phosphopantothenate; source PathBank
(KDO)2-lipid A => Heptosyl-KDO2-lipid A; enzyme: Lipopolysaccharide heptosyltransferase 1; found in 1 microbe, among them Escherichia coli; source PathBank
Heptosyl-KDO2-lipid A => (heptosyl)2-Kdo2-lipid A; enzyme: ADP-heptose--LPS heptosyltransferase 2; found in 1 microbe, among them Escherichia coli; source PathBank
ADP-L-glycero-beta-D-manno-heptose => glucosyl-(heptosyl)3-Kdo2-lipid A-phosphate; enzyme: Lipopolysaccharide core heptosyltransferase rfaQ; found in 1 microbe, among them Escherichia coli; source PathBank
ADP-L-glycero-beta-D-manno-heptose => Lipid A-core; enzyme: Lipopolysaccharide 1,2-N-acetylglucosaminetransferase; found in 1 microbe, among them Escherichia coli; source PathBank
Bilirubin diglucuronide => Benzyl alcohol; enzyme: Beta-glucuronidase; found in 1 microbe, among them Escherichia coli; source PathBank
Chitin => Chitin; enzyme: Probable bifunctional chitinase/lysozyme; found in 1 microbe, among them Escherichia coli; source PathBank
Chitin => N-Acetyl-D-glucosamine; enzyme: Probable bifunctional chitinase/lysozyme; found in 1 microbe, among them Escherichia coli; source PathBank
Glucosamine-1P => N-Acetyl-glucosamine 1-phosphate; enzyme: Bifunctional protein GlmU; found in 1 microbe, among them Escherichia coli; source PathBank
Uridine triphosphate => Uridine diphosphate-N-acetylglucosamine; enzyme: Bifunctional protein GlmU; found in 1 microbe, among them Escherichia coli; source PathBank
N5-Carboxyaminoimidazole ribonucleotide => 5-Amino-1-(5-phospho-D-ribosyl)imidazole-4-carboxylate; enzyme: N5-carboxyaminoimidazole ribonucleotide mutase; found in 1 microbe, among them Escherichia coli; source PathBank
lipid II(A) => Undecaprenyl diphosphate; enzyme: Penicillin-binding protein 1A; found in 1 microbe, among them Escherichia coli; source PathBank
Amylose => Glycogen; enzyme: 1,4-alpha-glucan-branching enzyme; found in 1 microbe, among them Escherichia coli; source PathBank
Glycogen => Trehalose; enzyme: Glycogen debranching enzyme; found in 1 microbe, among them Escherichia coli; source PathBank
Dextrin => Maltotetraose; enzyme: Glycogen debranching enzyme; found in 1 microbe, among them Escherichia coli; source PathBank
Caprylic acid => Adenosine monophosphate; enzyme: Bifunctional protein Aas; found in 1 microbe, among them Escherichia coli; source PathBank
Thymidine 5'-triphosphate => dTDP-D-Glucose; enzyme: Glucose-1-phosphate thymidylyltransferase 1; found in 1 microbe, among them Escherichia coli; source PathBank
Thymidine 5'-triphosphate => dTDP-D-Glucose; enzyme: Glucose-1-phosphate thymidylyltransferase 2; found in 1 microbe, among them Escherichia coli; source PathBank
Nitrogen => Ammonia; enzyme: Flavodoxin-1; found in 1 microbe, among them Escherichia coli; source PathBank
Itaconic acid => itaconyl-CoA; source PathBank
3-Hydroxycinnamic acid => 2-Hydroxy-3-(4-hydroxyphenyl)propenoic acid; source PathBank
2-Hydroxy-3-(4-hydroxyphenyl)propenoic acid => 2-Hydroxy-6-ketononatrienedioate; source PathBank
cis-3-(3-Carboxyethenyl)-3,5-cyclohexadiene-1,2-diol => 2-Hydroxy-3-(4-hydroxyphenyl)propenoic acid; source PathBank
trans-Cinnamic acid => cis-3-(3-Carboxyethenyl)-3,5-cyclohexadiene-1,2-diol; source PathBank
2-Hydroxy-6-ketononatrienedioate => Fumaric acid; source PathBank
2-oxopent-4-enoic acid => 4-Hydroxy-2-oxopentanoate; source PathBank
4-Hydroxy-2-oxopentanoate => Acetaldehyde; source PathBank
Acetaldehyde => Hydrogen Ion; source PathBank
Cytidine => Uridine; enzyme: Cytidine deaminase; found in 1 microbe, among them Escherichia coli; source PathBank
5-Phosphoribosyl-5-carboxyaminoimidazole => 5-Amino-1-(5-phospho-D-ribosyl)imidazole-4-carboxylate; enzyme: N5-carboxyaminoimidazole ribonucleotide mutase; found in 1 microbe, among them Escherichia coli; source PathBank
Thymidine 5'-triphosphate => TDP-Glucose; enzyme: Glucose-1-phosphate thymidylyltransferase 2; found in 1 microbe, among them Escherichia coli; source PathBank
Deoxycytidine => Deoxyuridine; enzyme: Cytidine deaminase; found in 1 microbe, among them Escherichia coli; source PathBank
Undecaprenyl-diphospho-N-acetylmuramoyl-(N-acetylglucosamine)-L-alanyl-D-glutaminyl-meso-2,6-diaminopimeloyl-D-alanyl-D-alanine => Undecaprenyl diphosphate; enzyme: Penicillin-binding protein 1A; found in 1 microbe, among them Escherichia coli; source PathBank
Oxoglutaric acid => Succinyl-CoA; source PathBank
Succinyl-CoA => Succinic acid; source PathBank
Fumaric acid => Malic acid; source PathBank
Succinic acid => Fumaric acid; source PathBank
Oxalacetic acid => Malic acid; source PathBank
Fructose 1,6-bisphosphate => D-Glyceraldehyde 3-phosphate; source PathBank
Glucose 1-phosphate => D-Glucose; source PathBank
Glyceric acid 1,3-biphosphate => 2,3-Diphosphoglyceric acid; enzyme: Phosphoglycerate mutase 2; found in 1 microbe; source PathBank
2,3-Diphosphoglyceric acid => 3-Phosphoglyceric acid; enzyme: Phosphoglycerate mutase 2; found in 1 microbe; source PathBank
3-Phosphoglyceric acid => 2-Phospho-D-glyceric acid; enzyme: Phosphoglycerate mutase 2; found in 1 microbe
2-Phospho-D-glyceric acid => Phosphoenolpyruvic acid; source PathBank
Sucrose-6-phosphate => D-Fructose; enzyme: Invertase; found in 1 microbe; source PathBank
Sucrose => D-Fructose; enzyme: Invertase; found in 1 microbe; source PathBank
beta-D-Galactose => D-Galactose; enzyme: Bifunctional protein GAL10; found in 1 microbe; source PathBank
Uridine diphosphategalactose => Uridine diphosphate glucose; enzyme: Bifunctional protein GAL10; found in 1 microbe; source PathBank
L-Homoserine => O-Phosphohomoserine; source PathBank
N-Acetyl-D-Glucosamine 6-Phosphate => N-Acetyl-glucosamine 1-phosphate; enzyme: Phosphoacetylglucosamine mutase; found in 1 microbe; source PathBank
D-Mannose 1-phosphate => Guanosine diphosphate mannose; enzyme: Mannose-1-phosphate guanyltransferase; found in 1 microbe; source PathBank
L-Lactic acid => Ferrocytochrome; source PathBank
Pyruvic acid => Malic acid; enzyme: NAD-dependent malic enzyme, mitochondrial; found in 1 microbe; source PathBank
Oxalacetic acid => Malic acid; enzyme: NAD-dependent malic enzyme, mitochondrial; found in 1 microbe; source PathBank
Acetyl-CoA => Malonyl-CoA; source PathBank
Acetic acid => Acetoacetic acid; source PathBank
3-Oxodecanoic acid => (R)-3-Hydroxydecanoic acid; source PathBank
(R)-3-Hydroxydecanoic acid => (E)-2-decenoicacid; source PathBank
(E)-2-decenoicacid => Capric acid; source PathBank
Capric acid => 3-Oxododecanoic acid; source PathBank
(R)-3-Hydroxydodecanoic acid => trans-Dodec-2-enoic acid; source PathBank